Pathway: 2-deoxy-D-ribose 1-phosphate degradation
Organism: Streptococcus pyogenes serotype M3 (strain ATCC BAA-595 / MGAS315)

Class: Carbohydrate degradation

Sub-pathway: D-glyceraldehyde 3-phosphate and acetaldehyde from 2-deoxy-alpha-D-ribose 1-phosphate
Step 1 of 2: Phosphopentomutase, gene deoB (SpyM3_0609), UniProt P0DA60, EC 5.4.2.7
  2-deoxy-alpha-D-ribose 1-phosphate = 2-deoxy-D-ribose 5-phosphate [RHEA:27658]
  alpha-D-ribose 1-phosphate = D-ribose 5-phosphate [RHEA:18793]
  Cofactors: Mn(2+)
  Location: Cytoplasm
  Evidence for the pathway: by sequence model
Step 2 of 2: Deoxyribose-phosphate aldolase, gene deoC (SpyM3_1611), UniProt P0DA62, EC 4.1.2.4
  2-deoxy-D-ribose 5-phosphate = D-glyceraldehyde 3-phosphate + acetaldehyde [RHEA:12821]
  Location: Cytoplasm
  Evidence for the pathway: by sequence model
